MNXR198487: methionine adenosyltransferase

Reaction: diphosphate + (S)-S-adenosyl-L-methionine + phosphate = ATP + L-methionine + H2O
Mass and charge balanced.
Compounds:
- diphosphate (MNXM11; chebi:33019), HO7P2, charge -3, SMILES [H]OP(=O)([O-])OP(=O)([O-])[O-]
- (S)-S-adenosyl-L-methionine (MNXM1363766; chebi:142094), C15H23N6O5S, charge 1, SMILES C[S@@+](CC[C@H]([NH3+])C(=O)[O-])C[C@H]1O[C@@H](N2C=NC3=C2N=CN=C3N)[C@H](O)[C@@H]1O
- phosphate (MNXM9; chebi:43474), HO4P, charge -2, SMILES [H]OP(=O)([O-])[O-]
- ATP (MNXM3; chebi:30616), C10H12N5O13P3, charge -4, SMILES NC1=NC=NC2=C1N=CN2[C@@H]1O[C@H](COP(=O)([O-])OP(=O)([O-])OP(=O)([O-])[O-])[C@@H](O)[C@H]1O
- L-methionine (MNXM738804; chebi:57844), C5H11NO2S, charge 0, SMILES CSCC[C@H]([NH3+])C(=O)[O-]
- H2O (WATER; mnx:WATER), H2O, charge 0, SMILES [H]O[H]
EC numbers: 2.5.1.6 (methionine adenosyltransferase)

The same reaction in each source database:
- SABIO-RK 96: Phosphate + Diphosphate + S-Adenosyl-L-methionine = ATP + H2O + L-Methionine
